Candidate Homo sapiens genes, from OCR of the figure and alias matching: CTCF, JUN, TCF4

Caption: Schematic representation of Wnt/β-catenin signaling. (A) Wnt/β-catenin signaling is activated by Wnt ligands, which bind to the FZ/LRP5/6 receptor in order to inhibit the destruction complex. Thus, leading to accumulation of cytoplasmic β-catenin and its eventual translocation into the nucleus. Then, β-catenin binds to TCF/LEF sites to activate transcription of target genes such as CCND1 and MYC, which are involved in cell proliferation and survival. (B) The drug C59 acts at the extracellular level inhibiting the Wnt ligands to block the pathway. NSC668036 acts at the cytoplasmic level binding to DVL protein, which inhibits the Wnt3A induced Wnt/β-catenin signaling. ICRT14 acts at the nuclear level inhibiting direct interactions between b-catenin and TCF4, blocking the transcriptional function of nuclear β-catenin. Left panel shows the Wnt/β-catenin signalling pathway turned on; while right panel turned off.
Paper: Inhibition of Wnt-β-Catenin Signaling by ICRT14 Drug Depends of Post-Transcriptional Regulation by HOTAIR in Human Cervical Cancer HeLa Cells. Samuel Trujano-Camacho, et al. Front Oncol. 2021;11:729228. PMC8580948, F3
Pathway figure: Inhibition of Wnt-Beta-Catenin Signaling by ICRT14 Drug Depends of Post-Transcriptional Regulation by HOTAIR in Human Cervical Cancer HeLa Cells
